MBL-MASPs
Signalling relations curated in SPIKE. Organism: Homo sapiens.
When the carbohydrate-recognising heads of MBL bind to specifically arranged mannose residues on the surface of a pathogen, MASP-1 and MASP-2 are activated to cleave complement components C4 and C2 into C4a, C4b, C2a, and C2b. In addition, two smaller MBL-associated proteins (MAps) are found in complex with MBL. MBL-associated protein of 19 kDa (MAp19) and MBL-associated protein of 44 kDa (Map44). MASP-1, MASP-3 and MAp44 are alternative splice products of the MASP1 gene, while MASP-2 and MAp19 are alternative splice products of the MASP-2 gene

- Complex with members: MBL2, MASP1, MASP2